Variant: TMEM5 deficiency
KEGG variant 10329v1, Homo sapiens
Type: Loss of function
Gene: RXYLT1  ribitol-5-phosphate xylosyltransferase 1 isoform 1

Variations:
* mutations; OmimVar: 605862

Networks:
* O-Glycan biosynthesis (nt06013)

Diseases:
* Muscular dystrophy-dystroglycanopathy type A (H00120)

References:
* Vuillaumier-Barrot S et al. Identification of mutations in TMEM5 and ISPD as a cause of severe cobblestone lissencephaly. Am J Hum Genet 91:1135-43 (2012) doi:10.1016/j.ajhg.2012.10.009
